A KEGG ortholog group

Reactions catalysed
* Retinol + NAD+ <=> Retinal + NADH + H+ (R02124)

Pathways
* Retinol metabolism (map00830)
* Metabolic pathways (map01100)

This ortholog is retinol dehydrogenase 16.
KEGG ortholog K11154
Symbol: RDH16
EC: 1.1.1.-

Genes in model organisms
* Homo sapiens (human): RDH16
* Mus musculus (house mouse): Rdh9, Rdh1, Rdh16, Rdh19, Rdh16f2, Rdh7
* Rattus norvegicus (rat): 120093075, Rdh16, Rdh7

References
* Gough WH et al. cDNA cloning and characterization of a new human microsomal NAD+-dependent dehydrogenase that oxidizes all-trans-retinol and 3alpha-hydroxysteroids. J Biol Chem 273:19778-85 (1998) PMID:9677409
